A KEGG ortholog group

[Pathways]
- Autophagy - animal (map04140)
- Lysosome (map04142)
- mTOR signaling pathway (map04150)
- Shigellosis (map05131)

[Diseases]
- Hypomagnesemia (H01210)
- Long-Olsen-Distelmaier syndrome (H02697)

The ortholog described above: Ras-related GTP-binding protein C/D
KEGG ortholog K16186
Symbol: RRAGC_D

[Genes in model organisms]
- Homo sapiens (human): RRAGD, RRAGC
- Mus musculus (house mouse): Rragd, Rragc
- Drosophila melanogaster (fruit fly): RagC-D
- Caenorhabditis elegans (nematode): ragc-1
- Saccharomyces cerevisiae (budding yeast): GTR2
- Rattus norvegicus (rat): Rragd, Rragc
- Danio rerio (zebrafish): rragcb, rragd, rragca
- Schizosaccharomyces pombe (fission yeast): gtr2

[References]
- Kim E et al. Regulation of TORC1 by Rag GTPases in nutrient response. Nat Cell Biol 10:935-45 (2008) doi:10.1038/ncb1753
- Sekiguchi T et al. Novel G proteins, Rag C and Rag D, interact with GTP-binding proteins, Rag A and Rag B. J Biol Chem 276:7246-57 (2001) doi:10.1074/jbc.M004389200
